Compound: gamma-L-Glutamyl-S-(hercyn-2-yl)-L-cysteine S-oxide
KEGG compound C20995

Properties
  Formula: C17H28N5O8S
  Exact mass: 462.1659
  Mol weight: 462.50

Reactions
  Hercynine + gamma-L-Glutamyl-L-cysteine + Oxygen <=> gamma-L-Glutamyl-S-(hercyn-2-yl)-L-cysteine S-oxide + H2O (R11013, EC 1.14.99.50)
  gamma-L-Glutamyl-S-(hercyn-2-yl)-L-cysteine S-oxide + H2O <=> S-(Hercyn-2-yl)-L-cysteine S-oxide + L-Glutamate (R11021, EC 3.5.1.118)

Pathways
  Histidine metabolism (map00340)
  Metabolic pathways (map01100)
  Biosynthesis of secondary metabolites (map01110)

Cross-references
  PubChem: 254741453
  PDB-CCD: 4NK[PDBj]
